Target: BLT2 receptor
Class: G protein-coupled receptor
Family: Leukotriene receptors
Genes: human LTB4R2; mouse Ltb4r2; rat Ltb4r2

Ligands:
Endogenous: 12-epi LTB4 (agonist, partial agonist; pEC50 7.5; human; PMID 11278893)
Endogenous: 12-hydroxyheptadecatrienoic acid (agonist, full agonist; pIC50 8.6; human; PMID 18378794)
Endogenous: 12-hydroxyheptadecatrienoic acid (agonist, full agonist; pEC50 7.7; human; PMID 18378794)
Endogenous: 12S-HETE (agonist, partial agonist; pEC50 7.5; human; PMID 11278893)
Endogenous: 15S-HETE (agonist, partial agonist; pEC50 7.5; human; PMID 11278893)
Endogenous: LTB4 (agonist, partial agonist; pIC50 7.6; human; PMID 18378794)
Endogenous: LTB4 (agonist, partial agonist; pEC50 6.8; human; PMID 18378794)
Endogenous: LTB4 (agonist, partial agonist; pKd 7.6; human; PMID 10934230)
CAY10583 (agonist, full agonist; pKi 8.5; mouse; PMID 15866883)
CAY10583 (agonist, full agonist; pEC50 7.7; human; PMID 15866883)
CP-195543 (agonist, partial agonist; pEC50 5.0; human; PMID 11278893)
CP-195543 (antagonist; pIC50 6.0; human; PMID 11278893)
LY255283 (antagonist, selective; pIC50 6.0-7.1; human; PMID 11278893, 1316967)
ZK-158252 (antagonist; pIC50 6.0; human; PMID 11278893)
[3H]LTB4 (pKd 7.6-9.7; human)

Rank order of potency: 12-hydroxyheptadecatrienoic acid > LTB4 > 12S-HETE = 12S-HPETE > 15S-HETE > 12R-HETE > 20-hydroxy-LTB4 (Human)
Rank order of potency: 12-hydroxyheptadecatrienoic acid > LTB4 > 12S-HETE = 12S-HPETE > 15S-HETE > 12R-HETE > 20-hydroxy-LTB4 (None)